Relations of Homo sapiens ATAD3B in Comparative Toxicogenomics Database, through Pathway Commons

ATAD3B is affected by 1-chloro-2,4-dinitrobenzene; 17beta-estradiol [PMID 31614463]; 4,4'-sulfonyldiphenol [PMID 34186270]; Arsenic [PMID 25304211]; Bisphenol B [PMID 34186270]; bisphenol A [PMID 29275510, 34186270]; bisphenol F [PMID 34186270]; clozapine [PMID 34122009]; hydroquinone O-beta-D-glucopyranoside [PMID 17103032]; ivermectin [PMID 32959892]; sodium arsenite [PMID 34032870]; valproic acid [PMID 29154799].